MNXR192441: Asparaginase

Reaction: asparagine (MNXM1107820) + H(+) (MNXM1) + H2O (WATER) = aspartic acid (MNXM1364495) + NH4(+) (MNXM729302)
Mass and charge balanced.
EC numbers: 3.5.1.1 (asparaginase)

The same reaction in each source database:
- ModelSEED rxn33950 (Asparaginase; JM_Cre_276): H2O + Asparagine = NH3 + Aspartate
